Pathway: riboflavin biosynthesis
Organism: Nocardioides sp. (strain ATCC BAA-499 / JS614)

Class: Cofactor biosynthesis

Sub-pathway: riboflavin from 2-hydroxy-3-oxobutyl phosphate and 5-amino-6-(D-ribitylamino)uracil
Step 1 of 2: 6,7-dimethyl-8-ribityllumazine synthase, gene ribH (Noca_2450), UniProt A1SJG9, EC 2.5.1.78
  (2S)-2-hydroxy-3-oxobutyl phosphate + 5-amino-6-(D-ribitylamino)uracil = 6,7-dimethyl-8-(1-D-ribityl)lumazine + phosphate + 2 H2O + H(+) [RHEA:26152]
  Function: Catalyzes the formation of 6,7-dimethyl-8-ribityllumazine by condensation of 5-amino-6-(D-ribitylamino)uracil with 3,4-dihydroxy-2-butanone 4-phosphate. This is the penultimate step in the biosynthesis of riboflavin.
  Evidence for the pathway: by sequence model
